N(2)-(1-hydroxy-2-oxopropyl)-dGTP + H2O = lactate + dGTP + H(+)
Rhea reaction RHEA:57244

Left side:
- N(2)-(1-hydroxy-2-oxopropyl)-dGTP [N2-(1-hydroxy-2-oxopropyl)-dGTP(4−)]: CHEBI:141569; formula C13H16N5O15P3, charge -4; SMILES CC(=O)C(O)Nc1nc2c(ncn2[C@H]2C[C@H](O)[C@@H](COP(=O)([O-])OP(=O)([O-])OP(=O)([O-])[O-])O2)c(=O)[nH]1
- H2O [water]: CHEBI:15377; formula H2O, charge 0; SMILES O
Right side:
- lactate: CHEBI:24996; formula C3H5O3, charge -1; SMILES CC(O)C(=O)[O-]
- dGTP [dGTP(4−)]: CHEBI:61429; formula C10H12N5O13P3, charge -4; SMILES Nc1nc2c(ncn2[C@H]2C[C@H](O)[C@@H](COP(=O)([O-])OP(=O)([O-])OP(=O)([O-])[O-])O2)c(=O)[nH]1
- H(+) [hydron]: CHEBI:15378; formula H, charge 1; SMILES [H+]
Reaction SMILES (left to right): CC(=O)C(O)N/C1=N/C2=C(N=CN2[C@H]2C[C@H](O)[C@@H](COP(=O)([O-])OP(=O)([O-])OP(=O)([O-])[O-])O2)C(=O)N1.[H]O[H]>>CC(O)C(=O)[O-].N/C1=N/C2=C(N=CN2[C@H]2C[C@H](O)[C@@H](COP(=O)([O-])OP(=O)([O-])OP(=O)([O-])[O-])O2)C(=O)N1.[H+]
Status: approved, chemically balanced.

Enzymes curated in Swiss-Prot (52 proteins, 50 organisms):
- Homo sapiens (Human): PARK7, Parkinson disease protein 7 (Q99497; experimental; PMID:28596309)
- Bos taurus (Bovine): PARK7, Parkinson disease protein 7 homolog (Q5E946; by similarity)
- Chlorocebus aethiops (Green monkey) (Cercopithecus aethiops): PARK7, Parkinson disease protein 7 homolog (Q95LI9; by similarity)
- Danio rerio (Zebrafish) (Brachydanio rerio): park7, Parkinson disease protein 7 homolog (Q5XJ36; by similarity)
- Escherichia coli (strain 55989 / EAEC): hchA, Protein/nucleic acid deglycase HchA (B7L8Y4; by sequence model)
- Escherichia coli (strain ATCC 8739 / DSM 1576 / NBRC 3972 / NCIMB 8545 / WDCM 00012 / Crooks): hchA, Protein/nucleic acid deglycase HchA (B1IZU5; by sequence model)
- Escherichia coli (strain K12 / DH10B): hchA, Protein/nucleic acid deglycase HchA (B1X6B7; by sequence model)
- Escherichia coli (strain K12 / MC4100 / BW2952): hchA, Protein/nucleic acid deglycase HchA (C4ZQN7; by sequence model)
- Escherichia coli (strain K12): hchA, Protein/nucleic acid deglycase 1 (P31658; curator inference; PMID:28596309); yhbO, Protein/nucleic acid deglycase 2 (P45470; curator inference; PMID:28596309); yajL, Protein/nucleic acid deglycase 3 (Q46948; curator inference; PMID:28596309)
- Escherichia coli (strain SE11): hchA, Protein/nucleic acid deglycase HchA (B6I112; by sequence model)
- Escherichia coli (strain SMS-3-5 / SECEC): hchA, Protein/nucleic acid deglycase HchA (B1LQP2; by sequence model)
- Escherichia coli (strain UTI89 / UPEC): hchA, Protein/nucleic acid deglycase HchA (Q1RAH5; by sequence model)
- Escherichia coli O139:H28 (strain E24377A / ETEC): hchA, Protein/nucleic acid deglycase HchA (A7ZN88; by sequence model)
- Escherichia coli O157:H7: hchA, Protein/nucleic acid deglycase HchA (Q8XB78; by sequence model)
- Escherichia coli O157:H7 (strain EC4115 / EHEC): hchA, Protein/nucleic acid deglycase HchA (B5YSJ3; by sequence model)
- Escherichia coli O17:K52:H18 (strain UMN026 / ExPEC): hchA, Protein/nucleic acid deglycase HchA (B7NBV8; by sequence model)
- Escherichia coli O1:K1 / APEC: hchA, Protein/nucleic acid deglycase HchA (A1ACB2; by sequence model)
- Escherichia coli O45:K1 (strain S88 / ExPEC): hchA, Protein/nucleic acid deglycase HchA (B7MCM0; by sequence model)
- Escherichia coli O6:H1 (strain CFT073 / ATCC 700928 / UPEC): hchA, Protein/nucleic acid deglycase HchA (P59331; by sequence model)
- Escherichia coli O6:K15:H31 (strain 536 / UPEC): hchA, Protein/nucleic acid deglycase HchA (Q0TGM8; by sequence model)
- Escherichia coli O7:K1 (strain IAI39 / ExPEC): hchA, Protein/nucleic acid deglycase HchA (B7NRB5; by sequence model)
- Escherichia coli O8 (strain IAI1): hchA, Protein/nucleic acid deglycase HchA (B7M3A5; by sequence model)
- Escherichia coli O81 (strain ED1a): hchA, Protein/nucleic acid deglycase HchA (B7MWF3; by sequence model)
- Escherichia coli O9:H4 (strain HS): hchA, Protein/nucleic acid deglycase HchA (A8A1G6; by sequence model)
- Gallus gallus (Chicken): PARK7, Protein/nucleic acid deglycase DJ-1 (Q8UW59; by similarity)
- Mesocricetus auratus (Golden hamster): PARK7, Parkinson disease protein 7 homolog (Q7TQ35; by similarity)
- Mus musculus (Mouse): Park7, Parkinson disease protein 7 homolog (Q99LX0; by similarity)
- Pseudomonas aeruginosa (strain ATCC 15692 / DSM 22644 / CIP 104116 / JCM 14847 / LMG 12228 / 1C / PRS 101 / PAO1): hchA, Protein/nucleic acid deglycase HchA (Q9I4K0; by sequence model)
- Pseudomonas aeruginosa (strain LESB58): hchA, Protein/nucleic acid deglycase HchA (B7UX51; by sequence model)
- Pseudomonas aeruginosa (strain UCBPP-PA14): hchA, Protein/nucleic acid deglycase HchA (Q02IV5; by sequence model)
- Rattus norvegicus (Rat): Park7, Parkinson disease protein 7 homolog (O88767; by similarity)
- Salmonella typhimurium (strain LT2 / SGSC1412 / ATCC 700720): yajL, Protein/nucleic acid deglycase YajL (P55880; by similarity)
- Shigella boydii serotype 18 (strain CDC 3083-94 / BS512): hchA, Protein/nucleic acid deglycase HchA (B2TWL8; by sequence model)
- Shigella flexneri: hchA, Protein/nucleic acid deglycase HchA (P59332; by sequence model)
- Shigella flexneri serotype 5b (strain 8401): hchA, Protein/nucleic acid deglycase HchA (Q0T3G3; by sequence model)
- Shigella sonnei (strain Ss046): hchA, Protein/nucleic acid deglycase HchA (Q3Z0M5; by sequence model)
- Staphylococcus aureus (strain COL): hchA, Protein/nucleic acid deglycase HchA (Q5HIC4; by sequence model)
- Staphylococcus aureus (strain JH1): hchA, Protein/nucleic acid deglycase HchA (A6TZ28; by sequence model)
- Staphylococcus aureus (strain JH9): hchA, Protein/nucleic acid deglycase HchA (A5IQA5; by sequence model)
- Staphylococcus aureus (strain MRSA252): hchA, Protein/nucleic acid deglycase HchA (Q6GJB7; by sequence model)
- Staphylococcus aureus (strain MSSA476): hchA, Protein/nucleic acid deglycase HchA (Q6GBT6; by sequence model)
- Staphylococcus aureus (strain MW2): hchA, Protein/nucleic acid deglycase HchA (Q8NXY2; by sequence model)
- Staphylococcus aureus (strain Mu3 / ATCC 700698): hchA, Protein/nucleic acid deglycase HchA (A7WYY0; by sequence model)
- Staphylococcus aureus (strain Mu50 / ATCC 700699): hchA, Protein/nucleic acid deglycase HchA (P64312; by sequence model)
- Staphylococcus aureus (strain N315): hchA, Protein/nucleic acid deglycase HchA (P64313; by sequence model)
- Staphylococcus aureus (strain NCTC 8325 / PS 47): hchA, Protein/nucleic acid deglycase HchA (Q2G0M7; by sequence model)
- Staphylococcus aureus (strain Newman): hchA, Protein/nucleic acid deglycase HchA (A6QEK3; by sequence model)
- Staphylococcus aureus (strain USA300 / TCH1516): hchA, Protein/nucleic acid deglycase HchA (A8YZP8; by sequence model)
- Staphylococcus aureus (strain USA300): hchA, Protein/nucleic acid deglycase HchA (Q2FJ89; by sequence model)
- Staphylococcus aureus (strain bovine RF122 / ET3-1): hchA, Protein/nucleic acid deglycase HchA (Q2YSB0; by sequence model)

Literature: PMID:23334546, PMID:28596309
